MFGE8
Organism: Homo sapiens

Complexes listed under this subunit:
1. IL-15-lactadherin complex: IL15, MFGE8 [CORUM; PMID 29535850]